# GHRHR-RAMP2 complex

Organism: Homo sapiens
Source: CORUM
Cell line: COS-7 cells; HEK293A cells
Purification: bioluminescence resonance energy transfer; immunostaining
Reference: PMID 35256936

Receptor activity-modulating proteins (RAMPs) are accessory molecules that form complexes with specific G protein-coupled receptors (GPCRs) and modulate their functions. RAMPs modulate both G protein dependent and independent signal transduction among the glucagon receptor family members in a receptor-specific manner (PMID: 35256936).

Subunits (2):
- GHRHR (growth hormone releasing hormone receptor): Growth hormone-releasing hormone receptor
- RAMP2 (receptor activity modifying protein 2): Receptor activity-modifying protein 2

Functions: G-protein alpha-subunit binding; G protein-coupled receptor signaling pathway; cAMP-mediated signaling; arrestin family protein binding
